7,8-dihydroneopterin triphosphate biosynthesis in Histophilus somni (strain 2336) (Haemophilus somnus)

Class: Cofactor biosynthesis

Sub-pathway: 7,8-dihydroneopterin triphosphate from GTP
Step 1 of 1: GTP cyclohydrolase 1, gene folE (HSM_1388), UniProt B0UUA9, EC 3.5.4.16
  GTP + H2O = 7,8-dihydroneopterin 3'-triphosphate + formate + H(+) [RHEA:17473]
  Evidence for the pathway: by sequence model
